Organism: Xenopus tropicalis

Receptors in cell-cell communication lists:
1. fzd8: listed by ConnectomeDB2025; inferred from the human pair; PMID 16543246
2. lgr4 (Leucine-rich repeat-containing G protein-coupled receptor 4): listed by ConnectomeDB2025; inferred from the human pair; PMID 21693646, 21727895
3. lgr5 (Leucine-rich repeat-containing G protein-coupled receptor 5): listed by ConnectomeDB2025; inferred from the human pair; PMID 21693646, 21727895
4. lrp6: listed by ConnectomeDB2025; inferred from the human pair; PMID 16543246
5. sdc4: listed by ConnectomeDB2025; PMID 21397842

Ligand: rspo3